# Forkhead box protein O3 (FOXO3) (Forkhead box protein O3, FOXO3, UniProt O43524)

Organism: Homo sapiens

## Reactions it takes part in
AKT1_phosphate-phosphate complex + Forkhead box protein O3 (FOXO3) => [Forkhead box protein O3 (FOXO3)-phosphate:14-3-3 protein eta (YWHAH):Forkhead box protein O4 (FOXO4):Forkhead box protein O1]
AKT1_phosphate-phosphate complex + Forkhead box protein O3 (FOXO3) => [FOXO1-FOXO3-FOXO4-phosphate complex:14-3-3 protein eta (YWHAH)]
AKT1_phosphate-phosphate complex + Forkhead box protein O3 (FOXO3) => FOXO1-FOXO3-FOXO4-YWHAH with phosphate complex
Forkhead box protein O3 (FOXO3) => Forkhead box protein O3 (FOXO3)
Forkhead box protein O3 (FOXO3) => Tumor necrosis factor ligand superfamily member 6

## Function
Transcriptional activator which triggers apoptosis in the absence of survival factors, including neuronal cell death upon oxidative stress. Recognizes and binds to the DNA sequence 5'-[AG]TAAA[TC]A-3'. Participates in post-transcriptional regulation of MYC: following phosphorylation by MAPKAPK5, promotes induction of miR-34b and miR-34c expression, 2 post-transcriptional regulators of MYC that bind to the 3'UTR of MYC transcript and prevent its translation.